Data on one enzyme class from the literature (BRENDA) (part 14 of 17)
Reaction: stearoyl-CoA + 2 ferrocytochrome b5 + O2 + 2 H+ = oleoyl-CoA + 2 ferricytochrome b5 + 2 H2O

Source tissue (continued):
- Huh-7 cell (harboring the pFKI389neo/NS3-39/5.1 subgenomic replicon (Huh7 SGR, genotype 1b)); Homo sapiens [Lyn 2014]
- Huh-7.5 cell (stably expressing the full-length HCV genotype 1b replicon with a S2204I adaptive mutation in NS5A (Huh7.5 FGR)); Homo sapiens [Lyn 2014]
- INS-1 cell; Rattus norvegicus [Green 2011]
- intestinal mucosa; Bos taurus [Archibeque 2005]
- kidney; Mus musculus [Sampath 2009, Iwai 2016]
- kidney (isoforms SCD-1 and SCD-2); Mus musculus [Paton 2009]
- leaf; Arabidopsis sp. [Kachroo 2001]
- liver; Rattus norvegicus, Gallus gallus, Sus scrofa, Cyprinus carpio, Mus musculus, Bos taurus, Mesocricetus auratus, Homo sapiens [Oshino 1971, Strittmatter 1974, Joshi 1981, Jones 1981, Strittmatter 1978, Fujiwara 1983, Sreekrishna 1980, Scott 1979, Jeffcoat 1977a, Jeffcoat 1977b, Prasad 1979, Ghesquier 1983, Trueman 2000, Mziaut 2001, Tiku 1996, Macartney 1996, Miyazaki 2001, Awad 2004a, Awad 2004b, Biddinger 2005, Mainieri 2006, Archibeque 2005, Shang 2005, Pavan 2007, Major 2008]
- liver; further papers [Liu 2007, Toyama 2007, Wang 2008, Soulard 2008, Flowers 2009, Koltun 2009b, Koltun 2009c, Uto 2009a, Uto 2009b, Li 2009a, Uto 2010, Chen 2008, Kotronen 2009, Issandou 2009, Dobrzyn 2008b, Sampath 2009, Li 2009b, Reh 2008, Igal 2010, Turyn 2010, Ramtohul 2011, Yokoyama 2012, Nagi 1983, Sun 2015, Ma 2017]
- liver; further papers [Rodriguez-Cuenca 2016, ALJohani 2017]
- liver (24 microg/day leptin treatment for 4 days with or without exogenous insulin treatment of ob/ob mice suppresses mRNA, SCD protein undetectable in leptin-treated ob/ob mice with or without exogenous insulin treatment); Mus musculus [Biddinger 2006]
- liver (5fold higher expression and 40% increase in enzyme activity in hepatic microsomes in tristearin-fed compared with trioleate-fed mice); Mus musculus [Sampath 2007]
- liver (SCD1 is highly expressed and significantly changed by various diets, where part of the medium chain triacylglycerol oil in control diet was replaced with 1.1% fungal oil, 1.9% fish oil or both 1.1% fungal and 1.9% fish oil); Mus musculus [Mutch 2005]
- liver (SCD1 isoform); Mus musculus [Dobrzyn 2006a]
- liver (SCD2 isoform only in early stages); Mus musculus [Dobrzyn 2006a]
- liver (conjugated linoleic acid decreases SCD1 gene expression); Mus musculus [Dobrzyn 2006b]
- liver (hSCD1, sevenfold higher mRNA level in adipose tissue than in liver, real-time PCR); Homo sapiens [Wang 2005]
- liver (hepatic SCD1 activity index correlates negatively with liver fat and positively with insulin sensitivity, overview); Homo sapiens [Stefan 2008]
- liver (high expression level of isozyme SCD-1); Homo sapiens [Lyn 2014]
- liver (high expression level of isozyme SCD1); Mesocricetus auratus [Wang 2008]
- liver (injection of Scd1 sequence-specific antisense oligodeoxynucleotides decreases Scd1 gene expression in brown and white adipose tissue as well as in liver); Mus musculus [Flowers 2006]
- liver (isoform SCD-1); Mus musculus [Paton 2009]
- liver (low expression level of isozyme SCD1); Bos taurus [Lengi 2007]
- liver (mRNA decreased by 80% following 2 injections of Scd1 sequence-specific antisense oligodeoxynucleotide over 5 days, real-time PCR); Rattus norvegicus [Gutierrez-Juarez 2006]
- liver (on a high-fat diet the livers of wild-type mice become steatotic, stearoyl-CoA desaturase deficiency protects against liver steatosis, on a chow diet the livers of wild-type and SCD1-/- mice are normal and of similar mass); Mus musculus [Dobrzyn 2005]
- liver (treatment with Scd1 sequence-specific antisense oligodeoxynucleotide decreases mRNA and protein, real-time PCR); Mus musculus [Gutierrez-Juarez 2006]
- liver cancer cell (upregulation of SCD1 of self-renewing liver cancer cells in chemoresistant hepatospheres); Homo sapiens [Ma 2017]
- LoVo cell (colorectal adenocarcinoma cells); Homo sapiens [Chen 2016]
- lung; Bos taurus, Mesocricetus auratus, Homo sapiens [Lengi 2007, Wang 2008, Igal 2010]
- lung (hSCD1 mRNA, real-time PCR); Homo sapiens [Wang 2005]
- lung (isoforms SCD-1 and SCD-2); Mus musculus [Paton 2009]
- lung cancer cell; Homo sapiens [Nashed 2012]
- lung fibroblast (normal lung fibroblasts WI38 and the derived SV40-tranformed strain cells SV40-WI38, SCD protein content 3.3fold increased in SV40-WI38 cells compared to WI38 cells); Homo sapiens [Scaglia 2005a]
- mammary gland; Bos taurus [Shingfield 2006, Taugbol 2008]
- mammary gland (lactating); Bos taurus [McDonald 1973]
- meibomian gland (isoform SCD-1); Mus musculus [Paton 2009]
- milk; Bos taurus [Taugbol 2008, Soyeurt 2008]
- muscle (a reduced protein diet increases SCD protein expression and activity); Sus scrofa [Dobrzyn 2006b]
- muscle (a reduced protein diet significantly increases protein expression and activity); Sus scrofa [Doran 2006]
- muscle (obesity shows a 3fold increase in transcript level of SCD1); Homo sapiens [Hulver 2005]
- muscle (training induces SCD1 mRNA level); Mus musculus [Dobrzyn 2006b]
- mycelium (little activity); Lentinula edodes [Sakai 2003]
- myotube; Homo sapiens [Peter 2008, Peter 2009]
- myotube (immunocytochemistry of day 8 myotubes using an anti-SCD1 antibody, SCD1 mRNA levels are increased 2.8fold and protein levels are increased 5.7fold in myotubes from obese compared to lean subjects); Homo sapiens [Hulver 2005]
- NCI-H1299 cell; Homo sapiens [Nashed 2012]
- NCI-H460 cell; Homo sapiens [Nashed 2012]
- oocyte (low level expression); Bos taurus [Aardema 2017]
- ovary; Cricetinae [Mziaut 2001]
- pancreas; Homo sapiens [ALJohani 2017]
- pancreas (hSCD5 mRNA in adult pancreas, real-time PCR); Homo sapiens [Wang 2005]
- pancreatic beta cell; Rattus norvegicus [Green 2011]
- pheromone gland; Bombus lucorum, Dendrolimus punctatus [Matouskova 2008, Lienard 2010]
- pheromone gland (isozyme Sls-FL2); Spodoptera littoralis [Rodriguez 2004]
- PLC/PRF/5 cell; Homo sapiens [Ma 2017]
- preputial gland; Mus musculus [ALJohani 2017]
- preputial gland (SCD3 isoform); Mus musculus [Dobrzyn 2006a]
- preputial gland (isoform SCD-1); Mus musculus [Paton 2009]
- primordium; Lentinula edodes [Sakai 2003]
- renal proximal tubule; Mus musculus [Iwai 2016]
- retinal pigment epithelium cell; Homo sapiens [Poliakov 2017]
- schizont; Plasmodium falciparum [Gratraud 2009]
- sebocyte; Mus musculus [ALJohani 2017]
- sebocyte (isoform SCD-1); Mus musculus [Paton 2009]
- seed; Picea glauca [Marillia 2002]
- seed (cotyledons); Helianthus annuus [Griffiths 1998]
- serum; Homo sapiens [Petersson 2008]
- skeletal muscle; Rattus norvegicus, Bos taurus, Mus musculus, Homo sapiens [Mainieri 2006, Lengi 2007, Sampath 2009, Stamatikos 2013, ALJohani 2017]
- skeletal muscle (C57Bl/B6 mice under low-fat diet have 3 to 4 times more SCD1 transcript than 129S6/SvEvTac mice under low-fat diet, mRNA increased 3fold by high-fat feeding of 129S6/SvEvTac mice and 1.5fold by high-fat feeding of C57Bl/B6 mice); Mus musculus [Biddinger 2005]
- skeletal muscle (long-term glucose oversupply induces rapid increase in SCD expression and enzyme activity); Rattus norvegicus [Dobrzyn 2006b]
- skeletal muscle (low expression level of isozyme SCD1); Bos taurus [Lengi 2007]
- skeletal muscle increased relative expression level in obese insulin-resistent ZDF rats compared to lean insulin-sensitive rats; Rattus norvegicus [Voss 2005]
- skin; Mus musculus [Sampath 2009, Sampath 2014]
- skin (isoforms SCD-1, SCD-2, and SCD-3); Mus musculus [Paton 2009]
- skin (mature sebocytes); Mus musculus [ALJohani 2017]
- skin (sebocytes, SCD3 isoform); Mus musculus [Dobrzyn 2006a]
- spleen; Mus musculus [Miyazaki 2001]
- spleen (isoforms SCD-1 and SCD-2); Mus musculus [Paton 2009]
- spleen (low expression level of isozyme SCD1); Bos taurus [Lengi 2007]
- stomach; Sus scrofa [Ghesquier 1983]
- testis; Mus musculus [Miyazaki 2001]
- white adipose tissue; Mesocricetus auratus, Mus musculus, Homo sapiens [Wang 2008, Sampath 2009, ALJohani 2017]
- white adipose tissue (high expression level of isozyme SCD1); Mesocricetus auratus [Wang 2008]
- white adipose tissue (isoform SCD-1); Mus musculus [Paton 2009]
- WI-38 cell (SV40-transformed human lung fibroblasts, SV40-WI38); Homo sapiens [Scaglia 2005b]

Post-translational modification:
- no detectable carbohydrate; Rattus norvegicus [Strittmatter 1978]
- phospholipoprotein (4-12 mol of phospholipid per mol of polypeptide); Rattus norvegicus [Strittmatter 1978]
- phospholipoprotein (tightly bound phospholipid is removed during purification); Rattus norvegicus [Strittmatter 1974]

Enzyme: EC 1.14.19.1: stearoyl-CoA 9-desaturase.

References:
[Oshino 1971] Oshino, N.; Imai, Y.; Sato, R. A function of cytochrome b5 in fatty acid desaturation by rat liver microsomes (1971), J. Biochem., 69, 155-167.
[Strittmatter 1974] Strittmatter, P.; Spatz, L.; Corcoran, D.; Rogers, M.J.; Setlow, B.; Redline, R. Purification and properties of rat liver microsomal stearyl coenzyme A desaturase (1974), Proc. Natl. Acad. Sci. USA, 71, 4565-4569.
[Joshi 1981] Joshi, V.C.; Prasad, M.R.; Sreekrishna, K. Terminal enzyme of stearoyl-CoA desaturation from chicken liver (1981), Methods Enzymol., 71, 252-258.
[Jones 1981] Jones, D.P.; Gaylor, J.L. A non-substrate-binding protein that stimulates microsomal stearyl-CoA desaturase (1981), Methods Enzymol., 71, 258-263.
[Strittmatter 1978] Strittmatter, P.; Enoch, H.G. Purification of stearyl-CoA desaturase from liver (1978), Methods Enzymol., 52, 188-193.
[Fujiwara 1983] Fujiwara, Y.; Okayasu, T.; Ishibashi, T.; Imai, Y. Immunochemical evidence for the enzymatic difference of DELTA6-desaturase from DELTA9- and DELTA5-desaturase in rat liver microsomes (1983), Biochem. Biophys. Res. Commun., 110, 36-41.
[Sreekrishna 1980] Sreekrishna, K.; Joshi, V.C. Inhibition of the microsomal stearoyl coenyme A desaturation by divalent copper and its chelates (1980), Biochim. Biophys. Acta, 619, 267-273.
[Scott 1979] Scott, W.; Foote, J.L. The inhibition of stearoyl-coenzyme A desaturase by phenyllactate and phenylpyruvate (1979), Biochim. Biophys. Acta, 573, 197-200.
[Jeffcoat 1977a] Jeffcoat, R.; Brawn, P.R.; Safford, R.; James, A.T. Properties of rat liver microsomal stearoyl-coenzyme A desaturase (1977), Biochem. J., 161, 431-437.
[Jeffcoat 1977b] Jeffcoat, R. The physiological role and control of mammalian fatty acyl-coenzyme A desaturases (1977), Biochem. Soc. Trans., 5, 811-818.
[Prasad 1979] Prasad, M.R.; Joshi, V.C. Purification and properties of hen liver microsomal terminal enzyme involved in stearoyl coenzyme A desaturation and its quantitation in neonatal chicks (1979), J. Biol. Chem., 254, 6362-6369.
[Ghesquier 1983] Ghesquier, D.; Carreau, J.P.; Robert, J.C.; Abastado, M.; Cheret, A.M.; Lewin, M.J.M. Cytochrome b5-dependent DELTA9 desaturation of fatty acids in gastric microsomes (1983), Biochim. Biophys. Acta, 751, 349-354.
[McDonald 1973] McDonald, T.M.; Kinsella, J.E. Stearyl-CoA desaturase of bovine mammary microsomes (1973), Arch. Biochem. Biophys., 156, 223-231.
[Trueman 2000] Trueman, R.J.; Tiku, P.E.; Caddick, M.X.; Cossins, A.R. Thermal thresholds of lipid restructuring and DELTA9-desaturase expression in the liver of carp (Cyprinus carpio L.) (2000), J. Exp. Biol., 203, 641-650.
[Griffiths 1998] Griffiths, G.; Griffiths, W.T.; Stobart, A.K. DELTA-9 desaturase activity in developing cotyledons of sunflower (Helianthus annuus. L) (1998), Phytochemistry, 48, 261-267.
[Mziaut 2001] Mziaut, H.; Korza, G.; Elkahloun, A.G.; Ozols, J. Induction of stearoyl CoA desaturase is associated with high-level induction of emerin RNA (2001), Biochem. Biophys. Res. Commun., 282, 910-915.
[Marillia 2002] Marillia, E.F.; Giblin, E.M.; Covello, P.S.; Taylor, D.C. A desaturase-like protein from white spruce is a DELTA9 desaturase (2002), FEBS Lett., 526, 49-52.
[Tiku 1996] Tiku, P.E.; Gracey, A.Y.; Macartney, A.I.; Beynon, R.J.; Cossins, A.R. Cold-induced expression of DELTA9-desaturase in carp by transcriptional and posttranslational mechanisms (1996), Science, 271, 815-818.
[Macartney 1996] Macartney, A.I.; Tiku, P.E.; Cossins, A.R. An isothermal induction of DELTA9-desaturase in cultured carp hepatocytes (1996), Biochim. Biophys. Acta, 1302, 207-216.
[Miyazaki 2001] Miyazaki, M.; Kim, H.J.; Man, W.C.; Ntambi, J.M. Oleoyl-CoA is the major de novo product of stearoyl-CoA desaturase 1 gene isoform and substrate for the biosynthesis of the Harderian gland 1-alkyl-2,3-diacylglycerol (2001), J. Biol. Chem., 276, 39455-39461.
[Kachroo 2001] Kachroo, P.; Shanklin, J.; Shah, J.; Whittle, E.J.; Klessig, D.F. A fatty acid desaturase modulates the activation of defense signaling pathways in plants (2001), Proc. Natl. Acad. Sci. USA, 98, 9448-9453.
[Sakai 2003] Sakai, H.; Kajiwara, S. A stearoyl-CoA-specific Delta 9 fatty acid desaturase from the basidiomycete Lentinula edodes (2003), Biosci. Biotechnol. Biochem., 67, 2431-2437.
[Rodriguez 2004] Rodriguez, S.; Hao, G.; Liu, W.; Pina, B.; Rooney, A.P.; Camps, F.; Roelofs, W.L.; Fabrias, G. Expression and evolution of DELTA9 and DELTA11 desaturase genes in the moth Spodoptera littoralis (2004), Insect Biochem. Mol. Biol., 34, 1315-1328.
[Awad 2004a] Awad, A.C.; Shin, H.S.; Romsos, D.R.; Gray, J.I. Direct desaturation of free myristic acid by hen liver microsomal DELTA9-desaturase without prior activation to myristoyl-CoA derivative (2004), J. Agric. Food Chem., 52, 3194-3201.
[Awad 2004b] Awad, A.C.; Shin, H.S.; Romsos, D.R.; Gray, J.I. Desaturation of myristoyl-CoA to myristoleoyl-CoA by hen liver microsomal DELTA9-desaturase (2004), J. Agric. Food Chem., 52, 4234-4239.
[Wang 2005] Wang, J.; Yu, L.; Schmidt, R.E.; Su, C.; Huang, X.; Gould, K.; Cao, G. Characterization of HSCD5, a novel human stearoyl-CoA desaturase unique to primates (2005), Biochem. Biophys. Res. Commun., 332, 735-742.
[Scaglia 2005a] Scaglia, N.; Caviglia, J.M.; Igal, R.A. High stearoyl-CoA desaturase protein and activity levels in simian virus 40 transformed-human lung fibroblasts (2005), Biochim. Biophys. Acta, 1687, 141-151.
[Doran 2006] Doran, O.; Moule, S.K.; Teye, G.A.; Whittington, F.M.; Hallett, K.G.; Wood, J.D. A reduced protein diet induces stearoyl-CoA desaturase protein expression in pig muscle but not in subcutaneous adipose tissue: relationship with intramuscular lipid formation (2006), Br. J. Nutr., 95, 609-617.
[Hulver 2005] Hulver, M.W.; Berggren, J.R.; Carper, M.J.; Miyazaki, M.; Ntambi, J.M.; Hoffman, E.P.; Thyfault, J.P.; Stevens, R.; Dohm, G.L.; Houmard, J.A.; Muoio, D.M. Elevated stearoyl-CoA desaturase-1 expression in skeletal muscle contributes to abnormal fatty acid partitioning in obese humans (2005), Cell Metab., 2, 251-261.
[Biddinger 2005] Biddinger, S.B.; Almind, K.; Miyazaki, M.; Kokkotou, E.; Ntambi, J.M.; Kahn, C.R. Effects of diet and genetic background on sterol regulatory element-binding protein-1c, stearoyl-CoA desaturase 1, and the development of the metabolic syndrome (2005), Diabetes, 54, 1314-1323.
[Biddinger 2006] Biddinger, S.B.; Miyazaki, M.; Boucher, J.; Ntambi, J.M.; Kahn, C.R. Leptin suppresses stearoyl-CoA desaturase 1 by mechanisms independent of insulin and sterol regulatory element-binding protein-1c (2006), Diabetes, 55, 2032-2041.
[Voss 2005] Voss, M.D.; Beha, A.; Tennagels, N.; Tschank, G.; Herling, A.W.; Quint, M.; Gerl, M.; Metz-Weidmann, C.; Haun, G.; Korn, M. Gene expression profiling in skeletal muscle of Zucker diabetic fatty rats: implications for a role of stearoyl-CoA desaturase 1 in insulin resistance (2005), Diabetologia, 48, 2622-2630.
[Dobrzyn 2006a] Dobrzyn, P.; Dobrzyn, A. Stearoyl-CoA desaturase: a new therapeutic target of liver steatosis (2006), Drug Develop. Res., 67, 643-650.
[Mutch 2005] Mutch, D.M.; Grigorov, M.; Berger, A.; Fay, L.B.; Roberts, M.A.; Watkins, S.M.; Williamson, G.; German, J.B. An integrative metabolism approach identifies stearoyl-CoA desaturase as a target for an arachidonate-enriched diet (2005), FASEB J., 19, 599-601.
[Mainieri 2006] Mainieri, D.; Summermatter, S.; Seydoux, J.; Montani, J.P.; Rusconi, S.; Russell, A.P.; Boss, O.; Buchala, A.J.; Dulloo, A.G. A role for skeletal muscle stearoyl-CoA desaturase 1 in control of thermogenesis (2006), FASEB J., 20, 1751-1753.
[Archibeque 2005] Archibeque, S.L.; Lunt, D.K.; Gilbert, C.D.; Tume, R.K.; Smith, S.B. Fatty acid indices of stearoyl-CoA desaturase do not reflect actual stearoyl-CoA desaturase enzyme activities in adipose tissues of beef steers finished with corn-, flaxseed-, or sorghum-based diets (2005), J. Anim. Sci., 83, 1153-1166.
[Scaglia 2005b] Scaglia, N.; Igal, R.A. Stearoyl-CoA desaturase is involved in the control of proliferation, anchorage-independent growth, and survival in human transformed cells (2005), J. Biol. Chem., 280, 25339-25349.
[Sampath 2007] Sampath, H.; Miyazaki, M.; Dobrzyn, A.; Ntambi, J.M. Stearoyl-CoA desaturase-1 mediates the pro-lipogenic effects of dietary saturated fat (2007), J. Biol. Chem., 282, 2483-2493.
[Flowers 2006] Flowers, M.T.; Miyazaki, M.; Liu, X.; Ntambi, J.M. Probing the role of stearoyl-CoA desaturase-1 in hepatic insulin resistance (2006), J. Clin. Invest., 116, 1478-1481.
[Gutierrez-Juarez 2006] Gutierrez-Juarez, R.; Pocai, A.; Mulas, C.; Ono, H.; Bhanot, S.; Monia, B.P.; Rossetti, L. Critical role of stearoyl-CoA desaturase-1 (SCD1) in the onset of diet-induced hepatic insulin resistance (2006), J. Clin. Invest., 116, 1686-1695.
[Shingfield 2006] Shingfield, K.J.; Toivonen, V.; Vanhatalo, A.; Huhtanen, P.; Griinari, J.M. Short communication: indigestible markers reduce the mammary DELTA9-desaturase index and alter the milk fatty acid composition in cows (2006), J. Dairy Sci., 89, 3006-3010.
[Dobrzyn 2006b] Dobrzyn, A.; Dobrzyn, P. Stearoyl-CoA desaturase - a new player in skeletal muscle metabolism regulation (2006), J. Physiol. Pharmacol., 57 Suppl 10, 31-42.
[Dobrzyn 2005] Dobrzyn, A.; Ntambi, J.M. Stearoyl-CoA desaturase as a new drug target for obesity treatment (2005), Obes. Rev., 6, 169-174.
[Shang 2005] Shang, X.G.; Wang, F.L.; Li, D.F.; Yin, J.D.; Li, X.J.; Yi, G.F. Effect of dietary conjugated linoleic acid on the fatty acid composition of egg yolk, plasma and liver as well as hepatic stearoyl-coenzyme A desaturase activity and gene expression in laying hens (2005), Poult. Sci., 84, 1886-1892.
[Stefan 2008] Stefan, N.; Peter, A.; Cegan, A.; Staiger, H.; Machann, J.; Schick, F.; Claussen, C.D.; Fritsche, A.; Haering, H.U.; Schleicher, E. Low hepatic stearoyl-CoA desaturase 1 activity is associated with fatty liver and insulin resistance in obese humans (2008), Diabetologia, 51, 648-656.
[Pavan 2007] Pavan, E.; Duckett, S.K. Corn oil supplementation to steers grazing endophyte-free tall fescue. II. Effects on longissimus muscle and subcutaneous adipose fatty acid composition and stearoyl-CoA desaturase activity and expression (2007), J. Anim. Sci., 85, 1731-1740.
[Major 2008] Major, C.A.; Ryan, K.; Bennett, A.J.; Lock, A.L.; Bauman, D.E.; Salter, A.M. Inhibition of stearoyl CoA desaturase activity induces hypercholesterolemia in the cholesterol-fed hamster (2008), J. Lipid Res., 49, 1456-1465.
[Liu 2007] Liu, G.; Lynch, J.K.; Freeman, J.; Liu, B.; Xin, Z.; Zhao, H.; Serby, M.D.; Kym, P.R.; Suhar, T.S.; Smith, H.T.; Cao, N.; Yang, R.; Janis, R.S.; Krauser, J.A.; Cepa, S.P.; Beno, D.W.; Sham, H.L.; Collins, C.A.; Surowy, T.K.; Camp, H.S. Discovery of potent, selective, orally bioavailable stearoyl-CoA desaturase 1 inhibitors (2007), J. Med. Chem., 50, 3086-3100.
[Toyama 2007] Toyama, T.; Kudo, N.; Mitsumoto, A.; Hibino, Y.; Tsuda, T.; Kawashima, Y. Stearoyl-CoA desaturase activity is elevated by the suppression of its degradation by clofibric acid in the liver of rats (2007), J. Pharmacol. Sci., 103, 383-390.
[Lengi 2007] Lengi, A.J.; Corl, B.A. Identification and characterization of a novel bovine stearoyl-CoA desaturase isoform with homology to human SCD5 (2007), Lipids, 42, 499-508.
[Wang 2008] Wang, J.; Yu, L.; Wang, H.; Gao, Y.; Schrementi, J.P.; Porter, R.K.; Yurek, D.A.; Kuo, M.; Suen, C.S.; Cao, G.; Bean, J.S.; Kauffman, R.F.; Qian, Y. Identification and characterization of hamster stearoyl-CoA desaturase isoforms (2008), Lipids, 43, 197-205.
[Peter 2008] Peter, A.; Weigert, C.; Staiger, H.; Rittig, K.; Cegan, A.; Lutz, P.; Machicao, F.; Haering, H.U.; Schleicher, E. Induction of stearoyl-CoA desaturase protects human arterial endothelial cells against lipotoxicity (2008), Am. J. Physiol. Endocrinol. Metab., 295, E339-E349.
[Paton 2009] Paton, C.M.; Ntambi, J.M. Biochemical and physiological function of stearoyl-CoA desaturase (2009), Am. J. Physiol. Endocrinol. Metab., 297, E28-E37.
[Soulard 2008] Soulard, P.; McLaughlin, M.; Stevens, J.; Connolly, B.; Coli, R.; Wang, L.; Moore, J.; Kuo, M.S.; LaMarr, W.A.; Ozbal, C.C.; Bhat, B.G. Development of a high-throughput screening assay for stearoyl-CoA desaturase using rat liver microsomes, deuterium labeled stearoyl-CoA and mass spectrometry (2008), Anal. Chim. Acta, 627, 105-111.
[Flowers 2009] Flowers, M.T.; Ntambi, J.M. Stearoyl-CoA desaturase and its relation to high-carbohydrate diets and obesity (2009), Biochim. Biophys. Acta, 1791, 85-91.
[Koltun 2009b] Koltun, D.O.; Vasilevich, N.I.; Parkhill, E.Q.; Glushkov, A.I.; Zilbershtein, T.M.; Mayboroda, E.I.; Boze, M.A.; Cole, A.G.; Henderson, I.; Zautke, N.A.; Brunn, S.A.; Chu, N.; Hao, J.; Mollova, N.; Leung, K.; Chisholm, J.W.; Zablocki, J. Orally bioavailable, liver-selective stearoyl-CoA desaturase (SCD) inhibitors (2009), Bioorg. Med. Chem. Lett., 19, 3050-3053.
[Koltun 2009c] Koltun, D.O.; Zilbershtein, T.M.; Migulin, V.A.; Vasilevich, N.I.; Parkhill, E.Q.; Glushkov, A.I.; McGregor, M.J.; Brunn, S.A.; Chu, N.; Hao, J.; Mollova, N.; Leung, K.; Chisholm, J.W.; Zablocki, J. Potent, orally bioavailable, liver-selective stearoyl-CoA desaturase (SCD) inhibitors (2009), Bioorg. Med. Chem. Lett., 19, 4070-4074.
[Uto 2009a] Uto, Y.; Ogata, T.; Harada, J.; Kiyotsuka, Y.; Ueno, Y.; Miyazawa, Y.; Kurata, H.; Deguchi, T.; Watanabe, N.; Takagi, T.; Wakimoto, S.; Okuyama, R.; Abe, M.; Kurikawa, N.; Kawamura, S.; Yamato, M.; Osumi, J. Novel and potent inhibitors of stearoyl-CoA desaturase-1. Part I: Discovery of 3-(2-hydroxyethoxy)-4-methoxy-N-[5-(3-trifluoromethylbenzyl)thiazol-2-yl]benzamide (2009), Bioorg. Med. Chem. Lett., 19, 4151-4158.
[Uto 2009b] Uto, Y.; Ogata, T.; Kiyotsuka, Y.; Miyazawa, Y.; Ueno, Y.; Kurata, H.; Deguchi, T.; Yamada, M.; Watanabe, N.; Takagi, T.; Wakimoto, S.; Okuyama, R.; Konishi, M.; Kurikawa, N.; Kono, K.; Osumi, J. Novel and potent inhibitors of stearoyl-CoA desaturase-1. Part II: Identification of 4-ethylamino-3-(2-hydroxyethoxy)-N-[5-(3-trifluoromethylbenzyl)thiazol-2-yl]benzamide and its biological evaluation (2009), Bioorg. Med. Chem. Lett., 19, 4159-4166.
[Li 2009a] Li, C.S.; Belair, L.; Guay, J.; Murgasva, R.; Sturkenboom, W.; Ramtohul, Y.K.; Zhang, L.; Huang, Z. Thiazole analog as stearoyl-CoA desaturase 1 inhibitor (2009), Bioorg. Med. Chem. Lett., 19, 5214-5217.
[Uto 2010] Uto, Y.; Ogata, T.; Kiyotsuka, Y.; Ueno, Y.; Miyazawa, Y.; Kurata, H.; Deguchi, T.; Watanabe, N.; Konishi, M.; Okuyama, R.; Kurikawa, N.; Takagi, T.; Wakimoto, S.; Ohsumi, J. Novel benzoylpiperidine-based stearoyl-CoA desaturase-1 inhibitors: Identification of 6-[4-(2-methylbenzoyl)piperidin-1-yl]pyridazine-3-carboxylic acid (2-hydroxy-2-pyridin-3-ylethyl)amide and its plasma triglyceride-lowering effects in Zucker fatty rats (2010), Bioorg. Med. Chem. Lett., 20, 341-345.
[Petersson 2008] Petersson, H.; Basu, S.; Cederholm, T.; Riserus, U. Serum fatty acid composition and indices of stearoyl-CoA desaturase activity are associated with systemic inflammation: Longitudinal analyses in middle-aged men (2008), Br. J. Nutr., 99, 1186-1189.
[Chen 2008] Chen, C.; Shah, Y.M.; Morimura, K.; Krausz, K.W.; Miyazaki, M.; Richardson, T.A.; Morgan, E.T.; Ntambi, J.M.; Idle, J.R.; Gonzalez, F.J. Metabolomics reveals that hepatic stearoyl-CoA desaturase 1 downregulation exacerbates inflammation and acute colitis (2008), Cell Metab., 7, 135-147.
[Matouskova 2008] Matouskova, P.; Luxova, A.; Matouskova, J.; Jiros, P.; Svatos, A.; Valterova, I.; Pichova, I. A DELTA9 desaturase from Bombus lucorum males: investigation of the biosynthetic pathway of marking pheromones (2008), ChemBioChem, 9, 2534-2541.
[Peter 2009] Peter, A.; Weigert, C.; Staiger, H.; Machicao, F.; Schick, F.; Machann, J.; Stefan, N.; Thamer, C.; Haering, H.U.; Schleicher, E. Individual stearoyl-CoA desaturase 1 expression modulates endoplasmic reticulum stress and inflammation in human myotubes and is associated with skeletal muscle lipid storage and insulin sensitivity in vivo (2009), Diabetes, 58, 1757-1765.
[Kotronen 2009] Kotronen, A.; Seppaenen-Laakso, T.; Westerbacka, J.; Kiviluoto, T.; Arola, J.; Ruskeepaeae, A.L.; Oresic, M.; Yki-Jaervinen, H. Hepatic stearoyl-CoA desaturase (SCD)-1 activity and diacylglycerol but not ceramide concentrations are increased in the nonalcoholic human fatty liver (2009), Diabetes, 58, 203-208.
[Issandou 2009] Issandou, M.; Bouillot, A.; Brusq, J.M.; Forest, M.C.; Grillot, D.; Guillard, R.; Martin, S.; Michiels, C.; Sulpice, T.; Daugan, A. Pharmacological inhibition of stearoyl-CoA desaturase 1 improves insulin sensitivity in insulin-resistant rat models (2009), Eur. J. Pharmacol., 618, 28-36.
[Dobrzyn 2008b] Dobrzyn, A.; Dobrzyn, P. Inhibition of stearoyI-CoA desaturase by cyclic amine derivatives (2008), Expert Opin. Ther. Pat., 18, 457-460.
[Taugbol 2008] Taugbol, O.; Karlengen, I.J.; Bolstad, T.; Aastveit, A.H.; Harstad, O.M. Cobalt supplied per os reduces the mammary DELTA9-desaturase index of bovine milk (2008), J. Anim. Sci., 86, 3062-3068.
[Sampath 2009] Sampath, H.; Flowers, M.T.; Liu, X.; Paton, C.M.; Sullivan, R.; Chu, K.; Zhao, M.; Ntambi, J.M. Skin-specific deletion of stearoyl-CoA desaturase-1 alters skin lipid composition and protects mice from high fat diet-induced obesity (2009), J. Biol. Chem., 284, 19961-19973.
[Li 2009b] Li, Z.Z.; Berk, M.; McIntyre, T.M.; Feldstein, A.E. Hepatic lipid partitioning and liver damage in nonalcoholic fatty liver disease: role of stearoyl-CoA desaturase (2009), J. Biol. Chem., 284, 5637-5644.
[Soyeurt 2008] Soyeurt, H.; Dehareng, F.; Mayeres, P.; Bertozzi, C.; Gengler, N. Variation of DELTA9-desaturase activity in dairy cattle (2008), J. Dairy Sci., 91, 3211-3224.
[Gratraud 2009] Gratraud, P.; Huws, E.; Falkard, B.; Adjalley, S.; Fidock, D.A.; Berry, L.; Jacobs, W.R.; Baird, M.S.; Vial, H.; Kremer, L. Oleic acid biosynthesis in Plasmodium falciparum: Characterization of the stearoyl-CoA desaturase and investigation as a potential therapeutic target (2009), PLoS ONE, 4, e6889.
[Reh 2008] Reh, R.; Ozols, J.; Clement, B. Involvement of stearoyl-CoA desaturase in the reduction of amidoxime prodrugs (2008), Xenobiotica, 38, 1177-1190.
[Lienard 2010] Lienard, M.A.; Lassance, J.M.; Wang, H.L.; Zhao, C.H.; Piskur, J.; Johansson, T.; Loefstedt, C. Elucidation of the sex-pheromone biosynthesis producing 5,7-dodecadienes in Dendrolimus punctatus (Lepidoptera: Lasiocampidae) reveals DELTA 11- and DELTA 9-desaturases with unusual catalytic properties (2010), Insect Biochem. Mol. Biol., 40, 440-452.
[Green 2011] Green, C.; Olson, L. Modulation of palmitate-induced endoplasmic reticulum stress and apoptosis in pancreatic beta-cells by stearoyl-CoA desaturase and Elovl6 (2011), Am. J. Physiol. Endocrinol. Metab., 300, 640-649.
[Igal 2010] Igal, R.A. Stearoyl-CoA desaturase-1: a novel key player in the mechanisms of cell proliferation, programmed cell death and transformation to cancer (2010), Carcinogenesis, 31, 1509-1515.
[Turyn 2010] Turyn, J.; Stojek, M.; Swierczynski, J. Up-regulation of stearoyl-CoA desaturase 1 and elongase 6 genes expression in rat lipogenic tissues by chronic food restriction and chronic food restriction/refeeding (2010), Mol. Cell. Biochem., 345, 181-188.
[Stamatikos 2013] Stamatikos, A.D.; Paton, C.M. Role of stearoyl-CoA desaturase-1 in skeletal muscle function and metabolism (2013), Am. J. Physiol. Endocrinol. Metab., 305, E767-E775.
[Ramtohul 2011] Ramtohul, Y.K.; Powell, D.; Leclerc, J.P.; Leger, S.; Oballa, R.; Black, C.; Isabel, E.; Li, C.S.; Crane, S.; Robichaud, J.; Guay, J.; Guiral, S.; Zhang, L.; Huang, Z. Bicyclic heteroaryl inhibitors of stearoyl-CoA desaturase: from systemic to liver-targeting inhibitors (2011), Bioorg. Med. Chem. Lett., 21, 5692-5696.
[Nashed 2012] Nashed, M.; Chisholm, J.W.; Igal, R.A. Stearoyl-CoA desaturase activity modulates the activation of epidermal growth factor receptor in human lung cancer cells (2012), Exp. Biol. Med. (Maywood), 237, 1007-1017.
[Yokoyama 2012] Yokoyama, S.; Hosoi, T.; Ozawa, K. Stearoyl-CoA desaturase 1 (SCD1) is a key factor mediating diabetes in MyD88-deficient mice (2012), Gene, 497, 340-343.
[Sampath 2014] Sampath, H.; Ntambi, J.M. The role of Stearoyl-CoA desaturase-1 in skin integrity and whole body energy balance (2014), J. Biol. Chem., 289, 2482-2488.
[Nagi 1983] Nagi, M.; Cook, L.; Prasad, M.R.; Cinti, D.L. Site of participation of cytochrome b5 in hepatic microsomal fatty acid chain elongation. Electron input in the first reduction step (1983), J. Biol. Chem., 258, 14823-14828.
[Aardema 2017] Aardema, H.; van Tol, H.T.A.; Wubbolts, R.W.; Brouwers, J.F.H.M.; Gadella, B.M.; Roelen, B.A.J. Stearoyl-CoA desaturase activity in bovine cumulus cells protects the oocyte against saturated fatty acid stress (2017), Biol. Reprod., 96, 982-992 .
[Sun 2015] Sun, S.; Zhang, Z.; Pokrovskaia, N.; Chowdhury, S.; Jia, Q.; Chang, E.; Khakh, K.; Kwan, R.; McLaren, D.G.; Radomski, C.C.; Ratkay, L.G.; Fu, J.; Dales, N.A.; Winther, M.D. Discovery of triazolone derivatives as novel, potent stearoyl-CoA desaturase-1 (SCD1) inhibitors (2015), Bioorg. Med. Chem., 23, 455-465 .
[Iwai 2016] Iwai, T.; Kume, S.; Chin-Kanasaki, M.; Kuwagata, S.; Araki, H.; Takeda, N.; Sugaya, T.; Uzu, T.; Maegawa, H.; Araki, S.I. Stearoyl-CoA desaturase-1 protects cells against lipotoxicity-mediated apoptosis in proximal tubular cells (2016), Int. J. Mol. Sci., 17, E1868 .
[Ma 2017] Ma, M.K.F.; Lau, E.Y.T.; Leung, D.H.W.; Lo, J.; Ho, N.P.Y.; Cheng, L.K.W.; Ma, S.; Lin, C.H.; Copland, J.A.; Ding, J.; Lo, R.C.L.; Ng, I.O.L.; Lee, T.K.W. Stearoyl-CoA desaturase regulates sorafenib resistance via modulation of ER stress-induced differentiation (2017), J. Hepatol., 67, 979-990 .
[Rodriguez-Cuenca 2016] Rodriguez-Cuenca, S.; Whyte, L.; Hagen, R.; Vidal-Puig, A.; Fuller, M. Stearoyl-CoA desaturase 1 Is a key determinant of membrane lipid composition in 3T3-L1 adipocytes (2016), PLoS ONE, 11, e0162047 .
[Poliakov 2017] Poliakov, E.; Samuel, W.; Duncan, T.; Gutierrez, D.B.; Mata, N.L.; Redmond, T.M. Inhibitory effects of fenretinide metabolites N-[4-methoxyphenyl]retinamide (MPR) and 4-oxo-N-(4-hydroxyphenyl)retinamide (3-keto-HPR) on fenretinide molecular targets beta-carotene oxygenase 1, stearoyl-CoA desaturase 1 and dihydroceramide DELTA4-desaturase 1 (2017), PLoS ONE, 12, e0176487 .
[Lyn 2014] Lyn, R.K.; Singaravelu, R.; Kargman, S.; OHara, S.; Chan, H.; Oballa, R.; Huang, Z.; Jones, D.M.; Ridsdale, A.; Russell, R.S.; Partridge, A.W.; Pezacki, J.P. Stearoyl-CoA desaturase inhibition blocks formation of hepatitis C virus-induced specialized membranes (2014), Sci. Rep., 4, 4549 .
[Chen 2016] Chen, L.; Ren, J.; Yang, L.; Li, Y.; Fu, J.; Li, Y.; Tian, Y.; Qiu, F.; Liu, Z.; Qiu, Y. Stearoyl-CoA desaturase-1 mediated cell apoptosis in colorectal cancer by promoting ceramide synthesis (2016), Sci. Rep., 6, 19665 .
[ALJohani 2017] ALJohani, A.M.; Syed, D.N.; Ntambi, J.M. Insights into stearoyl-CoA desaturase-1 regulation of systemic metabolism (2017), Trends Endocrinol. Metab., 28, 831-842 .